Pathway figure: Incorporation of NGR1 promotes bone regeneration of injectable HA/nHAp hydrogels by anti-inflammation regulation via a MAPK/ERK signaling pathway
Paper: Incorporation of NGR1 promotes bone regeneration of injectable HA/nHAp hydrogels by anti-inflammation regulation via a MAPK/ERK signaling pathway. Yi Liu, et al. Front Bioeng Biotechnol. 2022;10:992961. PMC9537692, F1
Possible Homo sapiens genes, matched automatically to the figure's text: CRK, MAPK14, MAPK1, AIMP2, GRAP2, AHSA1, POLDIP2, MAPK11, MAPK12, MAPK13, SPATA6, MAPK3, MAPK8, MAPK9, MAPK10, EPHB2, TNF, BGLAP, SPP1, RUNX2, CEACAM1, BAG1, RARB, SAFB, RTN3

Caption: Schematic illustrations of preparation of a thermoresponsive, injectable hyaluronic acid/nanosized hydroxyapatite (HA/nHAp) composite hydrogel scaffold incorporated with Notoginsenoside R1 (NGR1) to promote bone regeneration. The underlying osteoblastic mechanism was investigated in vitro and revealed that NGR1 could upregulate the expression of MAPK/ERK signaling pathway and downregulate the expression of TNF-α, ultimately enhanced expression of osteogenic genes.
